Automatic matches of the figure's words to Homo sapiens gene names (unchecked): C3, RHO, UCHL1, WSB1, RACK1, MDM2, PTEN, MTOR
Automatic matches of the figure's words to Mus musculus gene names (unchecked): C3, ci, Rho, Uchl1, Wsb1, oh, Rack1, Hif1a, Mdm2, Pten, Mtor

Caption: Non-canonical regulation of HIF-1α stability. Factors promoting pseudonormoxia and pseudohypoxia are indicated in red and green, respectively. (A) Prolyl hydroxylase (PHD) activity may be blocked by accumulation of Krebs cycle metabolites succinate and fumarate, whereas αKG, and co-factors ascorbate and iron, boost PHDs activity regardless of oxygen levels. Activation of any factor promoting pVHL downregulation in normoxia will also lead to pseudohypoxic stabilization of HIF-1α. Finally, posttranslational modifications, such as methylation by SET7/9, or interactions with proteins, such as receptor of activated protein C kinase (RACK1) and HSP90, may regulate PHD accessibility to HIF-1α and promote or block hydroxylation regardless of oxygen concentrations. (B) Severe damage or inhibition of oxidative phosphorylation (OXPHOS) complexes I, III, IV, or V, reduces oxygen consumption, which in turn may increase intracellular oxygen concentrations and cause pseudonormoxia. (C) MDM2 is an ubiquitine ligase, which promotes HIF-1α degradation in hypoxic environment when associated with tumor suppressor proteins. (D) Proteasome-independent HIF-1α degradation via chaperone-mediated autophagy is mediated by HSC70. (E) PI3K/Akt/mTOR axis is the major pathway involved in promoting HIF1A transcription and translation, regardless of oxygen concentrations and upon numerous protumorigenic stimuli. For example, elevated reactive oxygen species concentrations were shown to promote HIF1A transcription and translation via Akt signaling. On the other hand, conditions counteracting mTOR pathway, such as nutrient starvation, and possibly adenosine monophosphate kinase (AMPK) activation, may lead to HIF-1α downregulation.
Paper: Non-Canonical Mechanisms Regulating Hypoxia-Inducible Factor 1 Alpha in Cancer. Luisa Iommarini, et al. Front Oncol. 2017;7:286. PMC5711814, F2
Pathway figure: Non-canonical regulation of HIF-1A stability
